MNXR186729: taxane 13alpha-hydroxylase

Reaction: taxa-4(20),11-dien-5alpha-ol + Reduced flavin + O2 = taxa-4(20),11-dien-5alpha,13alpha-diol + Flavin + H2O
Not balanced or not checked.
EC numbers: 1.14.14.106 (taxane 13alpha-hydroxylase)

The same reaction in each source database:
- ModelSEED rxn46178: O2 + Taxa-4(20),11(12)-dien-5alpha-ol + Reduced flavin = H2O + H+ + Taxa-4(20),11(12)-dien-5alpha,13alpha-diol + Flavin
